Trehalose biosynthesis in Mycobacterium tuberculosis (strain ATCC 25177 / H37Ra)

Class: Glycan biosynthesis

Member: Trehalose-6-phosphate synthase, gene otsA (MRA_3530), UniProt A5U8G5, EC 2.4.1.15, 2.4.1.347
  ADP-alpha-D-glucose + D-glucose 6-phosphate = alpha,alpha-trehalose 6-phosphate + ADP + H(+) [RHEA:53880]
  CDP-alpha-D-glucose + D-glucose 6-phosphate = alpha,alpha-trehalose 6-phosphate + CDP + H(+) [RHEA:53884]
  GDP-alpha-D-glucose + D-glucose 6-phosphate = alpha,alpha-trehalose 6-phosphate + GDP + H(+) [RHEA:14605]
  TDP-alpha-D-glucose + D-glucose 6-phosphate = 5-methyl-UDP + alpha,alpha-trehalose 6-phosphate + H(+) [RHEA:53888]
  D-glucose 6-phosphate + UDP-alpha-D-glucose = alpha,alpha-trehalose 6-phosphate + UDP + H(+) [RHEA:18889]
  Evidence for the pathway: by similarity
Member: Trehalose-phosphate phosphatase, gene otsB (MRA_3412), UniProt A5U846, EC 3.1.3.12
  alpha,alpha-trehalose 6-phosphate + H2O = alpha,alpha-trehalose + phosphate [RHEA:23420]
  Cofactors: Mg(2+)
  Function: Removes the phosphate from trehalose 6-phosphate to produce free trehalose.
